ERBB2: pathway-derived functional interactions
Reactome functional interaction network. Organism: Homo sapiens.

- ERBB2 acts on [activation, catalysis] HRAS, KRAS, NRAS.
- ERBB2 acts on [activation] DOCK7, JAK2, MAP2K1, MAPK8.
- ERBB2 acts on [catalysis, same complex, shared input] RHOA, RPS27A, SEMA4D, UBA52, UBB, UBC.
- ERBB2 acts on [catalysis] AKT1, AKT2, AKT3, PRKCE, PRKCG, PRKCI, PRKCQ, PRKD1, PRKD2, PRKD3, RHOB, RHOC, SPRY1.
- ERBB2 acts on and is acted on by [activation] PRKACA.
- ERBB2 acts on and is inhibited (-) by [activation, inhibition] PTPN11.
- ERBB2 acts on and is inhibited (-) by [catalysis, inhibition] SPRY2.
- ERBB2 is acted on by [activation, same complex, shared input] RNF41.
- ERBB2 is acted on by [activation] ADAM17, IL1RAP, IL1RL1, IL33, IRAK1, IRAK4, MYD88, TRAF6.
- ERBB2 is acted on by [catalysis, inhibition, same complex, same reaction, shared input] EGF, EGFR.
- ERBB2 is acted on by [catalysis, inhibition, same complex, shared input] BTC, ERBB3, ERBB4, EREG, HBEGF, NRG1, NRG2, NRG4.
- ERBB2 is acted on by [catalysis, same complex, shared input] AREG, TGFA.
- ERBB2 is acted on by [catalysis] CBL, CBLB, CBLC, CUL5, SRC, STUB1.
- ERBB2 is acted on by [expression control] ATF1, CREB1, ELK1, ETS1, ETV4, FOXA1, TFAP2A, TP53.
- ERBB2 is functionally linked, without direction, to [catalysis, inhibition] PTPN12.
- ERBB2 is functionally linked, without direction, to [same complex, same reaction, shared input] CDC37, ERBIN, HSP90AA1.
- ERBB2 is functionally linked, without direction, to [same complex, shared input] ARHGEF11, ARHGEF12, DIAPH1, GAB1, GAB2, GAB3, GRB2, GRB7, MATK, MEMO1, PIK3CA, PIK3CB, PIK3R1, PLCG1, PTK6, PTPN18, RASA1, RASAL2, SHC1, SHC3, SOS1, SOS2, STAT1, STAT4, STAT5A, STAT5B, STAT6.
- ERBB2 is functionally linked, without direction, to [same complex] PLXNB1, RND1.
- ERBB2 is functionally linked, without direction, to [same reaction] ITGA6, ITGB4.